Pathway: D-alanine biosynthesis
Organism: Chromohalobacter israelensis (strain ATCC BAA-138 / DSM 3043 / CIP 106854 / NCIMB 13768 / 1H11) (Chromohalobacter salexigens)

Class: Amino-acid biosynthesis

Sub-pathway: D-alanine from L-alanine
Step 1 of 1: Alanine racemase, gene alr (Csal_2629), UniProt Q1QU82, EC 5.1.1.1
  L-alanine = D-alanine [RHEA:20249]
  Cofactors: pyridoxal 5'-phosphate
  Evidence for the pathway: by sequence model
